# Carvacrol
KEGG compound C09840

[Properties]
* Formula: C10H14O
* Exact mass: 150.1045
* Mol weight: 150.22

[Classification]
* Lipids > PR  Prenol lipids > PR01 Isoprenoids > PR0102 C10 isoprenoids (monoterpenes) > PR010209 Menthane monoterpenoids
* Phytochemical compounds > Terpenoids > Monoterpenoids (C10) > Cyclic monoterpenes

[Cross-references]
* CAS: 499-75-2
* PubChem: 12027
* ChEBI: 3440
* LIPIDMAPS: LMPR0102090017
* KNApSAcK: C00000156
* PDB-CCD: S5V[PDBj]
* NIKKAJI: J6.180H
